glomerulus development enabled by elmo1 Drer
GO-CAM causal activity model. Organism: Danio rerio.
Gene products: elmo1, elmo2, elmo3

Activities:
1. activity of elmo1 [PMID 35874819]
   is causally upstream of or within glucose homeostasis [PMID 35874819]
2. activity of elmo1 [PMID 35874819]
   is causally upstream of or within regulation of vasculogenesis [PMID 35874819]
3. activity of elmo1 [PMID 35874819]
   is causally upstream of or within glomerulus development [PMID 35874819]
4. activity of elmo2 [PMID 35874819]
   is causally upstream of or within regulation of vasculogenesis [PMID 35874819]
5. activity of elmo2 [PMID 35874819]
   is causally upstream of or within glomerulus development [PMID 35874819]
6. activity of elmo3 [PMID 35874819]
   is causally upstream of or within regulation of vasculogenesis [PMID 35874819]
7. activity of elmo3 [PMID 35874819]
   is causally upstream of or within glomerulus development [PMID 35874819]